EPHB2
Organism: Homo sapiens
Modification: phosphorylation
Protein name: Ephrin type-B receptor 2

Substrates and sites (the sources may list a subunit or partner of the modifying enzyme):
- ARHGEF15: Tyr353 [SIGNOR, Sparser; PMID 21029865, 30682817]
- EFNB1: Tyr317 [KEA; PMID 11466320, 11983165]
- EFNB2: Tyr304 [HPRD, KEA, PhosphoSite, phosphoELM; PMID 15096211, 15951569]
- EPHB2: Tyr602 [HPRD, KEA, SIGNOR; PMID 10572014, 17016520, 9233798, 9632142]; Tyr603 [HPRD, KEA, PhosphoSite; PMID 10572014, 17016520, 9233798, 9632142]; Thr775 [HPRD, KEA; PMID 17192257, 18578522]; Ser776 [HPRD, KEA; PMID 17192257, 18578522, 18691976, 20058876]; Thr776 [HPRD, KEA, PhosphoSite, phosphoELM; PMID 17192257, 18578522]; Ser777 [HPRD, KEA, PhosphoSite; PMID 17192257, 18578522, 18691976, 20058876]
- GRIN2B: Tyr1474 [REACH, SIGNOR, Sparser; PMID 29423241, 33661095]
- L1CAM: Tyr1229 [PhosphoSite]
- NRCAM: Tyr1276 [SIGNOR; PMID 24023801]
- RRAS: Tyr66 [HPRD, KEA, PhosphoSite, SIGNOR, phosphoELM; PMID 10570155, 11682467]
- SRC: Tyr419 [PhosphoSite]
- TAGAP: Tyr310 [PhosphoSite, Sparser; PMID 32312989]